MNXR194066: reaction in the MetaNetX namespace

Reaction: UDP (MNXM1102128) + H(+) (MNXM1) + beta-D-GlcNAc-(1->3)-beta-D-Gal-(1->4)-beta-D-Glc-(1<->1)-ceramide (MNXM742973) = UDP-N-acetyl-alpha-D-glucosamine (MNXM1104529) + a beta-D-galactosyl-(1->4)-beta-D-glucosyl-(1<->1)-ceramide (MNXM732110)
Mass and charge balanced.
Compounds:
- UDP (MNXM1102128; chebi:58223), C9H11N2O12P2, charge -3, SMILES O=C1C=CN([C@@H]2O[C@H](COP(=O)([O-])OP(=O)([O-])[O-])[C@@H](O)[C@H]2O)C(=O)N1
- H(+) (MNXM1; mnx:PROTON), H, charge 1, SMILES [H+]
- beta-D-GlcNAc-(1->3)-beta-D-Gal-(1->4)-beta-D-Glc-(1<->1)-ceramide (MNXM742973; chebi:142587), C24H40N2O18*2, charge 0, SMILES [*]C(=O)N[C@@H](CO[C@@H]1O[C@H](CO)[C@@H](O[C@@H]2O[C@H](CO)[C@H](O)[C@H](O[C@@H]3O[C@H](CO)[C@@H](O)[C@H](O)[C@H]3NC(C)=O)[C@H]2O)[C@H](O)[C@H]1O)[C@@H]([*])O
- UDP-N-acetyl-alpha-D-glucosamine (MNXM1104529; chebi:57705), C17H25N3O17P2, charge -2, SMILES CC(=O)N[C@H]1[C@@H](OP(=O)([O-])OP(=O)([O-])OC[C@H]2O[C@@H](N3C=CC(=O)NC3=O)[C@H](O)[C@@H]2O)O[C@H](CO)[C@@H](O)[C@@H]1O
- a beta-D-galactosyl-(1->4)-beta-D-glucosyl-(1<->1)-ceramide (MNXM732110; chebi:79208), C16H27NO13*2, charge 0, SMILES [*]C(=O)N[C@@H](CO[C@@H]1O[C@H](CO)[C@@H](O[C@@H]2O[C@H](CO)[C@H](O)[C@H](O)[C@H]2O)[C@H](O)[C@H]1O)[C@@H]([*])O

The same reaction in each source database:
- Rhea 61064: a beta-D-galactosyl-(1->4)-beta-D-glucosyl-(1<->1)-ceramide + UDP-N-acetyl-alpha-D-glucosamine = beta-D-GlcNAc-(1->3)-beta-D-Gal-(1->4)-beta-D-Glc-(1<->1)-ceramide + UDP + H(+)
